3,8-divinyl-chlorophyllide a biosynthesis I (aerobic, light-dependent)

Source: MetaCyc pathway diagram

Processes:
1. 4 H+ + uroporphyrinogen-III => coproporphyrinogen III + 4 CO2
   catalysed by: UPD; uroporphyrinogen decarboxylase [chloroplast stroma]; HemE; uroporphyrinogen decarboxylase; HemE (inhibited by Cu2+, phenylglyoxal, iodoacetamide, N-ethylmaleimide, coproporphyrin I, uroporphyrin III, porphobilinogen, uroporphyrin I, haematoporphyrin IX, Hg2+, coproporphyrin III)
2. coproporphyrinogen III + O2 + 2 H+ => 2 H2O + 2 CO2 + protoporphyrinogen IX
   catalysed by: coproporphyrinogen III oxidase; HemF; coproporphyrinogen-III oxidase; HemF (needs or is activated by Mn2+) (inhibited by protoporphyrin IX); HEMF1 [plastid]
3. 3 O2 + protoporphyrinogen IX => 3 hydrogen peroxide + protoporphyrin IX
   catalysed by: HemG; PPO (needs or is activated by FAD [mitochondrial inner membrane]) (inhibited by acifluorfen [mitochondrial inner membrane]); PPOX (inhibited by acifluorfen); protoporphyrinogen IX oxidase isozyme II [mitochondrion] (inhibited by acifluorfen [mitochondrion]); HemJ
4. Mg2+ + ATP + H2O + protoporphyrin IX => phosphate + Mg-protoporphyrin + 3 H+ + ADP
   catalysed by: magnesium chelatase (magnesium chelatase subunit I, magnesium chelatase subunit H, magnesium chelatase subunit D); magnesium chelatase (BchH, BchD, BchI); magnesium chelatase (magnesium chelatase subunit H, magnesium chelatase subunit I, magnesium chelatase subunit D) (inhibited by ATP)
5. Mg-protoporphyrin + SAM => magnesium-protoporphyrin IX 13-monomethyl ester + SAH
   catalysed by: MgPMT [chloroplast]; BchM; magnesium protoporphyrin IX methyltransferase [thylakoid membrane]
6. O2 + NADPH + H+ + magnesium-protoporphyrin IX 13-monomethyl ester => 131-hydroxy-magnesium-protoporphyrin IX 13-monomethyl ester + H2O + NADP+
   catalysed by: AcsF; magnesium protoporphyrin IX monomethyl ester cyclase [thylakoid membrane]; magnesium-protoporphyrin IX monomethyl ester [oxidative] cyclase 1 (CycI, Ycf54); magnesium-protoporphyrin IX monomethyl ester [oxidative] cyclase 2 (sll1874, Ycf54)
7. O2 + H+ + NADPH + 131-hydroxy-magnesium-protoporphyrin IX 13-monomethyl ester => NADP+ + 2 H2O + 131-oxo-magnesium-protoporphyrin IX 13-monomethyl ester
   catalysed by: magnesium-protoporphyrin IX monomethyl ester [oxidative] cyclase 1 (CycI, Ycf54); magnesium protoporphyrin IX monomethyl ester cyclase [thylakoid membrane]; magnesium-protoporphyrin IX monomethyl ester [oxidative] cyclase 2 (sll1874, Ycf54); AcsF
8. O2 + NADPH + 131-oxo-magnesium-protoporphyrin IX 13-monomethyl ester => 2 H2O + NADP+ + 3,8-divinyl protochlorophyllide a
   catalysed by: magnesium protoporphyrin IX monomethyl ester cyclase [thylakoid membrane]; AcsF; magnesium-protoporphyrin IX monomethyl ester [oxidative] cyclase 1 (CycI, Ycf54); magnesium-protoporphyrin IX monomethyl ester [oxidative] cyclase 2 (sll1874, Ycf54)
9. NADPH + 3,8-divinyl protochlorophyllide a + hν + H+ => 3,8-divinyl chlorophyllide a + NADP+

Identifier: CHLOROPHYLL-SYN
